Regulator: OXCT1
Type: protein
Organism: Homo sapiens
Identifier: P55809
Protein name: Succinyl-CoA:3-ketoacid coenzyme A transferase 1, mitochondrial

Targets:
OXCT1 up-regulates the quantity of acetoacetyl-CoA(4-) (small molecule) by chemical modification. PMID 10964512
OXCT1 up-regulates the quantity of succinate(2-) (small molecule) by chemical modification. PMID 10964512
OXCT1 down-regulates the quantity of acetoacetic acid (small molecule) by chemical modification. PMID 10964512
OXCT1 down-regulates the quantity of succinyl-CoA(5-) (small molecule) by chemical modification. PMID 10964512